Organism: Homo sapiens
Source: ICELLNET, functional category of intercellular communication
Parent category: receptor

Members (12):
1. EPHA1, EPHA2, EPHA3, EPHA4, EPHA5, EPHA7, EPHA8, EPHB1, EPHB2, EPHB3, EPHB4, EPHB6

Category: growth factor ephrins